indole-3-acetate inactivation IX

8 reactions in ModelSEED biochemistry, ordered through shared intermediates.

1. UDPglucose:indole-3-acetate beta-D-glucosyltransferase (rxn02220): UDP-glucose + Indoleacetate <=> UDP + Indole-3-acetyl-beta-1-D-glucose. EC 2.4.1.121; dG'0 2.7 +/- 0.7 kcal/mol (eQuilibrator)
2. Indole-3-acetyl-beta-1-D-glucoside:myo-inositol indoleacetyltransferase (rxn15456): L-Inositol + Indole-3-acetyl-beta-1-D-glucose <=> beta-D-Glucose + Indole-3-acetyl-myo-inositol. EC 2.3.1.72; dG'0 -0.2 +/- 0.1 kcal/mol (eQuilibrator)
3. UDPgalactose:indol-3-ylacetyl-myo-inositol 5-O-D-galactosyltransferase (rxn03010): UDP-galactose + Indole-3-acetyl-myo-inositol <=> UDP + H+ + 5-O-(Indol-3-ylacetyl-myo-inositol) D-galactoside. EC 2.4.1.156; dG'0 -0.9 +/- 0.6 kcal/mol (eQuilibrator)
4. unnamed reaction (rxn42307): Indole-3-acetyl-myo-inositol + UDP-D-galactopyranose <=> UDP + H+ + 5-O-(Indol-3-ylacetyl-myo-inositol) D-galactoside. EC 2.4.1.156; dG'0 -1.5 +/- 0.5 kcal/mol (eQuilibrator)
5. UDP-glucose:indol-3-ylacetate glucosyl-transferase (rxn17505): Indoleacetate + UDP-GLUCOSE <=> UDP + Indole-3-acetyl-beta-1-D-glucose. EC 2.4.1.121; dG'0 2.0 +/- 0.6 kcal/mol (eQuilibrator)
6. Indole-3-acetyl-beta-1-D-glucoside:myo-inositol indoleacetyltransferase (rxn39456): L-Inositol + Indole-3-acetyl-beta-1-D-glucose <=> D-Glucose + Indole-3-acetyl-myo-inositol. EC 2.3.1.72; dG'0 -0.3 +/- 0.4 kcal/mol (eQuilibrator)
7. UDP-L-arabinose:indol-3-ylacetyl-myo-inositol L-arabinosyltransferase (rxn17624): Indole-3-acetyl-myo-inositol + UDP-L-ARABINOSE <=> UDP + H+ + indole-3-yl-acetyl-myo-inositol 3-L-arabinoside. EC 2.4.2.34; dG'0 -1.5 +/- 0.5 kcal/mol (eQuilibrator)
8. unnamed reaction (rxn47784): UDP-L-arabinose + Indole-3-acetyl-myo-inositol <=> UDP + H+ + indole-3-yl-acetyl-myo-inositol 3-L-arabinoside. EC 2.4.2.34; dG'0 -1.3 +/- 0.5 kcal/mol (eQuilibrator)

Classes: Indole-3-acetate Inactivation; Inactivation; Activation/Inactivation/Interconversion

Contained in: superpathway of indole-3-acetate conjugate biosynthesis